compound 19 [PMID: 35142215]
Type: synthetic organic

Targets:
CoV 3C-like (main) protease (inhibitor, inhibition; pKd 7.4; sars-cov-2; PMID 35142215)
CoV 3C-like (main) protease (inhibitor, inhibition; pIC50 7.1; sars-cov-2; PMID 35142215)